Curated chemical-gene interactions, Comparative Toxicogenomics Database
Organism: Mus musculus

The compound results in increased expression of mRNA:
- Acadm, Acox1, Cpt1a (PMID 31273855)
- Hmox1 (PMID 20060010)

The compound results in increased expression of protein:
- Cyp2e1, Gsr (PMID 18038910)
- Hmox1 (PMID 20060010)

The compound results in increased phosphorylation of protein:
- Prkcd (PMID 20060010)

Interactions in context:
- the compound inhibits the reaction [[Dietary Fats co-treated with Dietary Sucrose] results in increased expression of ACACA mRNA] (PMID 31273855)
- the compound inhibits the reaction [[Dietary Fats co-treated with Dietary Sucrose] results in increased expression of ACACB mRNA] (PMID 31273855)
- the compound inhibits the reaction [lead acetate results in decreased expression of ACHE protein] (PMID 23501611)
- the compound inhibits the reaction [Carbon Tetrachloride results in increased expression of ACTA2 protein] (PMID 27318789)
- the compound inhibits the reaction [[Dietary Fats co-treated with Dietary Sucrose] results in increased expression of ACTA2 mRNA] (PMID 31273855)
- the compound inhibits the reaction [Carbon Tetrachloride results in decreased expression of ALB protein] (PMID 27318789)
- the compound inhibits the reaction [Carbon Tetrachloride results in increased activity of CASP3 protein] (PMID 27318789)
- the compound inhibits the reaction [Carbon Tetrachloride results in increased expression of CCN2 mRNA] (PMID 27318789)
- the compound inhibits the reaction [[Dietary Fats co-treated with Dietary Sucrose] results in increased expression of CCN2 mRNA] (PMID 31273855)
- the compound inhibits the reaction [Carbon Tetrachloride results in increased expression of COL1A1 mRNA] (PMID 27318789)
- the compound inhibits the reaction [[Dietary Fats co-treated with Dietary Sucrose] results in increased expression of COL1A1 mRNA] (PMID 31273855)
- the compound inhibits the reaction [nickel sulfate results in increased phosphorylation of CREB1 protein] (PMID 26607348)
- the compound inhibits the reaction [CYP2E1 protein results in increased hydroxylation of aniline] (PMID 18038910)
- the compound inhibits the reaction [[Dietary Fats co-treated with Dietary Sucrose] results in increased expression of FASN mRNA] (PMID 31273855)
- [1-Methyl-4-phenylpyridinium co-treated with the compound] results in decreased phosphorylation of FYN protein (PMID 32763437)
- [1-Methyl-4-phenylpyridinium co-treated with the compound] results in increased expression of GCLC mRNA (PMID 32763437)
- [1-Methyl-4-phenylpyridinium co-treated with the compound] results in increased expression of GCLC protein (PMID 32763437)
- NFE2L2 protein affects the reaction [[1-Methyl-4-phenylpyridinium co-treated with the compound] results in increased expression of GCLC mRNA] (PMID 32763437)
- NFE2L2 protein affects the reaction [[1-Methyl-4-phenylpyridinium co-treated with the compound] results in increased expression of GCLC protein] (PMID 32763437)
- the compound inhibits the reaction [nickel sulfate results in increased activity of GPT protein] (PMID 26607348)
- [1-Methyl-4-phenylpyridinium co-treated with the compound] results in increased phosphorylation of GSK3B protein (PMID 32763437)
- bisindolylmaleimide I inhibits the reaction [the compound results in increased expression of HMOX1 protein] (PMID 20060010)
- Cycloheximide inhibits the reaction [the compound results in increased expression of HMOX1 protein] (PMID 20060010)
- Dactinomycin inhibits the reaction [the compound results in increased expression of HMOX1 mRNA] (PMID 20060010)
- Dactinomycin inhibits the reaction [the compound results in increased expression of HMOX1 protein] (PMID 20060010)
- PRKCD mutant form inhibits the reaction [the compound results in increased expression of HMOX1 protein] (PMID 20060010)
- rottlerin inhibits the reaction [the compound results in increased expression of HMOX1 protein] (PMID 20060010)
- the compound inhibits the reaction [[Dietary Fats co-treated with Dietary Sucrose] results in increased expression of IFNG mRNA] (PMID 31273855)
- the compound inhibits the reaction [Streptozocin results in decreased expression of IGF1 protein] (PMID 23927877)
- the compound inhibits the reaction [[Dietary Fats co-treated with Dietary Sucrose] results in increased expression of IL1B mRNA] (PMID 31273855)
- the compound inhibits the reaction [[Dietary Fats co-treated with Dietary Sucrose] results in increased expression of IL6 mRNA] (PMID 31273855)
- the compound inhibits the reaction [nickel sulfate results in increased expression of IL6 protein] (PMID 26607348)
- the compound inhibits the reaction [Streptozocin results in decreased expression of INSR mRNA] (PMID 23927877)
- [1-Methyl-4-phenylpyridinium co-treated with the compound] affects the localization of NFE2L2 protein (PMID 32763437)
- the compound inhibits the reaction [Carbon Tetrachloride results in increased degradation of NFKBIA protein] (PMID 27318789)
- the compound inhibits the reaction [lead acetate results in decreased expression of NOS1 protein] (PMID 23501611)
- the compound inhibits the reaction [lead acetate results in decreased expression of NOS3 protein] (PMID 23501611)
- the compound inhibits the reaction [Carbon Tetrachloride results in increased expression of PARP1 protein] (PMID 27318789)
- the compound inhibits the reaction [[Dietary Fats co-treated with Dietary Sucrose] results in increased expression of PARP1 protein] (PMID 31273855)
- the compound inhibits the reaction [[Dietary Fats co-treated with Dietary Sucrose] results in decreased expression of PPARA mRNA] (PMID 31273855)
- the compound inhibits the reaction [[Dietary Fats co-treated with Dietary Sucrose] results in decreased expression of PPARA protein] (PMID 31273855)
- the compound inhibits the reaction [Streptozocin results in decreased expression of PPARA mRNA] (PMID 23927877)
- the compound inhibits the reaction [nickel sulfate results in increased expression of PTGS2 protein] (PMID 26607348)
- the compound inhibits the reaction [Carbon Tetrachloride results in increased expression of RELA protein] (PMID 27318789)
- the compound inhibits the reaction [nickel sulfate affects the localization of RELA protein] (PMID 26607348)
- the compound inhibits the reaction [[Dietary Fats co-treated with Dietary Sucrose] results in increased expression of SREBF1 mRNA] (PMID 31273855)
- the compound inhibits the reaction [Carbon Tetrachloride results in increased expression of TGFB1 mRNA] (PMID 27318789)
- the compound inhibits the reaction [[Dietary Fats co-treated with Dietary Sucrose] results in increased expression of TGFB1 mRNA] (PMID 31273855)
- the compound inhibits the reaction [nickel sulfate results in increased expression of TLR4 protein] (PMID 26607348)
- the compound inhibits the reaction [nickel sulfate results in increased expression of TNF protein] (PMID 26607348)

Effects on cell and tissue processes:
- the compound inhibits the reaction [lead acetate results in decreased activation of protein kinase B activity], in Brain (PMID 23501611)
- the compound results in increased activation of protein kinase B activity, in Liver (PMID 31273855)
- the compound inhibits the reaction [Carbon Tetrachloride results in increased bilirubin transport], in Serum (PMID 27318789)
- the compound inhibits the reaction [[Carbon Tetrachloride results in increased bilirubin transport] which results in increased abundance of Bilirubin], in Serum (PMID 27318789)
- the compound inhibits the reaction [Streptozocin results in decreased glutathione peroxidase activity], in Hippocampus (PMID 26511841)
- the compound inhibits the reaction [Streptozocin results in decreased glutathione peroxidase activity], in Cerebral Cortex (PMID 26511841)
- the compound inhibits the reaction [Streptozocin results in decreased insulin receptor signaling pathway], in Pancreas (PMID 23927877)
- NFE2L2 protein affects the reaction [the compound inhibits the reaction [[1-Methyl-4-phenylpyridinium affects lipid catabolic process] which results in increased abundance of Malondialdehyde]], in Mesencephalon (PMID 32763437)
- the compound inhibits the reaction [[1-Methyl-4-phenylpyridinium affects lipid catabolic process] which results in increased abundance of Malondialdehyde], in Mesencephalon (PMID 32763437)
- the compound inhibits the reaction [nickel sulfate results in increased lipid catabolic process], in Liver (PMID 26607348)
- the compound inhibits the reaction [Carbon Tetrachloride results in increased lipid oxidation], in Liver (PMID 27318789)
- the compound inhibits the reaction [[Carbon Tetrachloride results in increased lipid oxidation] which results in increased abundance of 4-hydroxy-2-nonenal], in Liver (PMID 27318789)
- the compound inhibits the reaction [[Dietary Fats co-treated with Dietary Sucrose] results in increased lipid oxidation], in Liver (PMID 31273855)
- the compound inhibits the reaction [[[Dietary Fats co-treated with Dietary Sucrose] results in increased lipid oxidation] which results in increased abundance of 4-hydroxy-2-nonenal], in Liver (PMID 31273855)
- the compound inhibits the reaction [lead acetate results in increased lipid oxidation], in Brain (PMID 23501611)
- the compound inhibits the reaction [Carbon Tetrachloride results in increased mitochondrial DNA catabolic process], in Mitochondria, Liver (PMID 27318789)
- 2-(4-morpholinyl)-8-phenyl-4H-1-benzopyran-4-one inhibits the reaction [the compound inhibits the reaction [[Dietary Fats co-treated with Dietary Sucrose] results in decreased mitochondrial electron transport, succinate to ubiquinone]], in Mitochondria, Liver (PMID 31273855)
- the compound inhibits the reaction [Carbon Tetrachloride results in decreased mitochondrial electron transport, succinate to ubiquinone], in Mitochondria, Liver (PMID 27318789)
- the compound inhibits the reaction [[Dietary Fats co-treated with Dietary Sucrose] results in decreased mitochondrial electron transport, succinate to ubiquinone], in Mitochondria, Liver (PMID 31273855)
- 2-(4-morpholinyl)-8-phenyl-4H-1-benzopyran-4-one inhibits the reaction [the compound inhibits the reaction [[Dietary Fats co-treated with Dietary Sucrose] results in decreased mitochondrial genome maintenance]], in Mitochondria, Liver (PMID 31273855)
- the compound inhibits the reaction [[Dietary Fats co-treated with Dietary Sucrose] results in decreased mitochondrial genome maintenance], in Mitochondria, Liver (PMID 31273855)
- NFE2L2 protein affects the reaction [the compound inhibits the reaction [1-Methyl-4-phenylpyridinium affects motor behavior]] (PMID 32763437)
- the compound inhibits the reaction [1-Methyl-4-phenylpyridinium affects motor behavior] (PMID 32763437)
- the compound inhibits the reaction [Carbon Tetrachloride results in increased negative regulation of mitochondrial electron transport, NADH to ubiquinone], in Mitochondria, Liver (PMID 27318789)
- the compound inhibits the reaction [[Dietary Fats co-treated with Dietary Sucrose] results in increased positive regulation of ATP metabolic process], in Liver (PMID 31273855)
- the compound inhibits the reaction [[[Dietary Fats co-treated with Dietary Sucrose] results in increased positive regulation of ATP metabolic process] which results in decreased abundance of Adenosine Triphosphate], in Liver (PMID 31273855)
- the compound inhibits the reaction [lead acetate results in decreased positive regulation of cAMP-dependent protein kinase activity], in Brain (PMID 23501611)
- the compound results in increased positive regulation of cell death, in Microglia, Cell Line (PMID 23942037)
- the compound inhibits the reaction [[Dietary Fats co-treated with Dietary Sucrose] results in increased positive regulation of hepatic stellate cell activation], in Liver (PMID 31273855)
- the compound affects positive regulation of insulin secretion, in Serum (PMID 23927877)
- the compound inhibits the reaction [[Dietary Fats co-treated with Dietary Sucrose] results in increased positive regulation of lipid storage], in Liver (PMID 31273855)
- 2-(4-morpholinyl)-8-phenyl-4H-1-benzopyran-4-one inhibits the reaction [the compound results in increased positive regulation of mitochondrial electron transport, NADH to ubiquinone], in Mitochondria, Liver (PMID 31273855)
- the compound results in increased positive regulation of mitochondrial electron transport, NADH to ubiquinone, in Mitochondria, Liver (PMID 31273855)
- 2-(4-morpholinyl)-8-phenyl-4H-1-benzopyran-4-one inhibits the reaction [the compound inhibits the reaction [[Dietary Fats co-treated with Dietary Sucrose] results in increased positive regulation of NAD metabolic process]], in Liver (PMID 31273855)
- 2-(4-morpholinyl)-8-phenyl-4H-1-benzopyran-4-one inhibits the reaction [the compound inhibits the reaction [[[Dietary Fats co-treated with Dietary Sucrose] results in increased positive regulation of NAD metabolic process] which results in decreased abundance of NAD]], in Liver (PMID 31273855)
- the compound inhibits the reaction [[Dietary Fats co-treated with Dietary Sucrose] results in increased positive regulation of NAD metabolic process], in Liver (PMID 31273855)
- the compound inhibits the reaction [[[Dietary Fats co-treated with Dietary Sucrose] results in increased positive regulation of NAD metabolic process] which results in decreased abundance of NAD], in Liver (PMID 31273855)
- the compound inhibits the reaction [[Dietary Fats co-treated with Dietary Sucrose] results in increased positive regulation of neutrophil chemotaxis], in Liver (PMID 31273855)
- the compound inhibits the reaction [lead acetate results in decreased positive regulation of nitric oxide biosynthetic process], in Brain (PMID 23501611)
- the compound promotes the reaction [[Dietary Fats co-treated with Dietary Sucrose] results in increased positive regulation of phosphatidylinositol 3-kinase activity], in Liver (PMID 31273855)
- the compound inhibits the reaction [lead acetate results in decreased positive regulation of protein kinase B signaling], in Brain (PMID 23501611)
- the compound inhibits the reaction [lead acetate results in increased positive regulation of reactive oxygen species biosynthetic process], in Brain (PMID 23501611)
- the compound inhibits the reaction [Carbon Tetrachloride results in increased positive regulation of release of cytochrome c from mitochondria], in Mitochondria, Liver (PMID 27318789)
- [1-Methyl-4-phenylpyridinium co-treated with the compound] affects protein import into nucleus, in Mesencephalon (PMID 32763437)
- [[1-Methyl-4-phenylpyridinium co-treated with the compound] affects protein import into nucleus] which results in increased import of NFE2L2 protein, in Mesencephalon (PMID 32763437)
- the compound inhibits the reaction [lead acetate results in increased protein oxidation], in Brain (PMID 23501611)
- the compound inhibits the reaction [Streptozocin results in increased reactive oxygen species biosynthetic process], in Hippocampus (PMID 26511841)
- the compound inhibits the reaction [Streptozocin results in increased reactive oxygen species biosynthetic process], in Cerebral Cortex (PMID 26511841)
- [2-(4-morpholinyl)-8-phenyl-4H-1-benzopyran-4-one results in decreased response to flavonoid] which results in decreased susceptibility to the compound, in Liver (PMID 31273855)
- the compound inhibits the reaction [Streptozocin results in decreased superoxide dismutase activity], in Hippocampus (PMID 26511841)
- the compound inhibits the reaction [Streptozocin results in decreased superoxide dismutase activity], in Cerebral Cortex (PMID 26511841)

Compound: puerarin (MeSH C033607)
